TRAF6: innate immunity interactions
Curated in InnateDB. Organism: Homo sapiens.

- AJUBA physically interacts with TRAF6 (physical interaction). anti tag coimmunoprecipitation, kidney cell line, PMID 15870274
- ARRB2 physically interacts with TRAF6 (physical interaction). coimmunoprecipitation, kidney cell line, PMID 16378096
- CARD11 interacts with TRAF6 (physical association). coimmunoprecipitation, T cell, T-lymphocyte cell line, PMID 18625728; affinity chromatography technology, PMID 18625728
- CAV1 physically interacts with TRAF6 (physical interaction). coimmunoprecipitation, brush border epithelial cell, PMID 14665433
- CSF2RB interacts with TRAF6 (physical association). anti tag coimmunoprecipitation, fibroblast, embryonic fibroblast cell line, PMID 20622119
- Complex of 11 interactors (physical association). anti tag coimmunoprecipitation, epithelial cell, embryonic kidney cell line, PMID 21903422
- Complex of 17 interactors (physical association). anti tag coimmunoprecipitation, epithelial cell, embryonic kidney cell line, PMID 21903422
- Complex of 3 interactors (physical association). anti bait coimmunoprecipitation, monocyte, peripheral blood, PMID 25371197
- Complex of 3 interactors (physical association). anti tag coimmunoprecipitation, epithelial cell, cervical cancer cell line, PMID 17277779; anti bait coimmunoprecipitation, epithelial cell, cervical cancer cell line, PMID 17277779
- Complex of 3 interactors (physical association). anti tag coimmunoprecipitation, epithelial cell, embryonic kidney cell line, PMID 21903422
- Complex of 3 interactors (physical association). anti tag coimmunoprecipitation, kidney cell line, PMID 10747026
- Complex of 3 interactors (physical association). anti tag coimmunoprecipitation, kidney cell line, PMID 11244088
- Complex of 3 interactors (physical association). anti tag coimmunoprecipitation, kidney cell line, PMID 18239685
- Complex of 3 interactors (physical association). anti tag coimmunoprecipitation, liver cancer cell, PMID 10747026
- Complex of 3 interactors (physical association). coimmunoprecipitation, kidney cell line, PMID 11259596
- Complex of 3 interactors (physical association). coimmunoprecipitation, kidney cell line, PMID 17197697
- Complex of 4 interactors (physical association). anti tag coimmunoprecipitation, liver cancer cell, PMID 15870274
- Complex of 4 interactors (physical association). coimmunoprecipitation, epithelial cell, embryonic kidney cell line, PMID 24464131
- Complex of 4 interactors (physical association). coimmunoprecipitation, kidney cell line, PMID 12242293
- Complex of 4 interactors (physical association). coimmunoprecipitation, kidney cell line, PMID 14633987
- Complex of 5 interactors (physical association). anti tag coimmunoprecipitation, epithelial cell, embryonic kidney cell line, PMID 17277779
- Complex of 5 interactors (physical association). coimmunoprecipitation, embryonic kidney epithelial cell, kidney, PMID 15866876
- Complex of 5 interactors (physical association). coimmunoprecipitation, epithelial cell, embryonic kidney cell line, PMID 15866876
- HRAS physically interacts with TRAF6 (physical interaction). anti tag coimmunoprecipitation, epithelial cell, cervical cancer cell line, PMID 11744690
- IDBG-408635 interacts with TRAF6 (transcriptional regulation; IDBG-408635 rna). enzymatic study, embryonic kidney cell line, PMID 16885212
- IKBKE interacts with TRAF6 (physical association). anti tag coimmunoprecipitation, kidney cell line, PMID 19479062
- IKBKG physically interacts with TRAF6 (physical interaction). pull down, kidney cell line, PMID 18180283
- IL17RA physically interacts with TRAF6 (physical interaction). anti tag coimmunoprecipitation, kidney cell line, PMID 17346928
- IL1R1 physically interacts with TRAF6 (physical interaction). coimmunoprecipitation, kidney cell line, PMID 16286016; coimmunoprecipitation, kidney cell line, PMID 12242293; coimmunoprecipitation, kidney cell line, PMID 12609980; coimmunoprecipitation, epithelial cell, breast adenocarcinoma cell line, PMID 16354686; enzymatic study, PMID 18996842
- IRAK2 interacts with TRAF6 (physical association). affinity chromatography technology, PMID 9374458; affinity chromatography technology, PMID 17878161; affinity chromatography technology, PMID 21903422; affinity chromatography technology, PMID 10383454; Split renilla luciferase complementation, epithelial cell, embryonic kidney cell line, PMID 24973222
- IRAK2 physically interacts with TRAF6 (physical interaction). anti tag coimmunoprecipitation, kidney cell line, PMID 9374458; anti tag coimmunoprecipitation, kidney cell line, PMID 10383454; gst pull down, PMID 12659850; two hybrid, PMID 21988832; coimmunoprecipitation, PMID 10383454
- IRAK3 interacts with TRAF6 (physical association). anti bait coimmunoprecipitation, monocyte, peripheral blood, PMID 21098228; affinity chromatography technology, PMID 10383454
- IRAK4 physically interacts with TRAF6 (physical interaction). anti tag coimmunoprecipitation, kidney cell line, PMID 11960013
- IRF4 interacts with TRAF6 (physical association). anti tag coimmunoprecipitation, embryonic kidney cell line, PMID 18188453; coimmunoprecipitation, myeloid dendritic cell, PMID 24670424; proximity ligation assay, myeloid dendritic cell, PMID 24670424
- IRF4 interacts with TRAF6 (physical association; IRF4 dna). anti tag coimmunoprecipitation, embryonic kidney cell line, PMID 18188453; coimmunoprecipitation, myeloid dendritic cell, PMID 24670424; proximity ligation assay, myeloid dendritic cell, PMID 24670424
- KCNQ1 interacts with TRAF6 (physical association). tandem affinity purification, PMID 14743216; anti tag coimmunoprecipitation, embryonic kidney cell line, PMID 14743216; affinity chromatography technology, PMID 14743216
- LIMD1 physically interacts with TRAF6 (physical interaction). gst pull down, PMID 17092936
- MAP3K11 interacts with TRAF6 (physical association). anti tag coimmunoprecipitation, epithelial cell, embryonic kidney cell line, PMID 19918265; affinity chromatography technology, PMID 19586614; affinity chromatography technology, PMID 23172226
- MAVS interacts with TRAF6 (physical association). anti tag coimmunoprecipitation, kidney cell line, PMID 19479062; two hybrid, PMID 19546225; affinity chromatography technology, PMID 21903422; anti bait coimmunoprecipitation, PMID 20080758; anti tag coimmunoprecipitation, epithelial cell, embryonic kidney cell line, PMID 22844514; affinity chromatography technology, PMID 22908223; affinity chromatography technology, PMID 16153868; affinity chromatography technology, PMID 23545497
- MYD88 physically interacts with TRAF6 (physical interaction). anti tag coimmunoprecipitation, epithelial cell, gastric cancer cell line, PMID 16517750
- NGFR physically interacts with TRAF6 (physical interaction). anti tag coimmunoprecipitation, kidney cell line, PMID 11244088; pull down, PMID 14960584
- PELI2 physically interacts with TRAF6 (physical interaction). anti tag coimmunoprecipitation, kidney cell line, PMID 12804775
- PSEN2 interacts with TRAF6 (physical association). anti tag coimmunoprecipitation, epithelial cell, embryonic kidney cell line, PMID 18996842; affinity chromatography technology, PMID 18996842; affinity chromatography technology, PMID 23707529
- PSMB5 interacts with TRAF6 (physical association). tandem affinity purification, PMID 14743216; anti tag coimmunoprecipitation, embryonic kidney cell line, PMID 14743216; affinity chromatography technology, PMID 14743216
- PSMC1 interacts with TRAF6 (physical association). anti tag coimmunoprecipitation, embryonic kidney cell line, PMID 14743216; affinity chromatography technology, PMID 14743216
- PSMC2 interacts with TRAF6 (physical association). tandem affinity purification, PMID 14743216; anti tag coimmunoprecipitation, embryonic kidney cell line, PMID 14743216; affinity chromatography technology, PMID 14743216
- PSMC3 interacts with TRAF6 (physical association). tandem affinity purification, PMID 14743216; anti tag coimmunoprecipitation, embryonic kidney cell line, PMID 14743216; affinity chromatography technology, PMID 14743216
- PSMD1 interacts with TRAF6 (physical association). tandem affinity purification, PMID 14743216; anti tag coimmunoprecipitation, embryonic kidney cell line, PMID 14743216; affinity chromatography technology, PMID 14743216
- PSMD12 interacts with TRAF6 (physical association). tandem affinity purification, PMID 14743216; anti tag coimmunoprecipitation, embryonic kidney cell line, PMID 14743216; affinity chromatography technology, PMID 14743216
- PSMD3 interacts with TRAF6 (physical association). tandem affinity purification, PMID 14743216; anti tag coimmunoprecipitation, embryonic kidney cell line, PMID 14743216; affinity chromatography technology, PMID 14743216
- PSMD7 interacts with TRAF6 (physical association). tandem affinity purification, PMID 14743216; anti tag coimmunoprecipitation, embryonic kidney cell line, PMID 14743216; affinity chromatography technology, PMID 14743216
- RBCK1 physically interacts with TRAF6 (physical interaction). anti tag coimmunoprecipitation, kidney cell line, PMID 17449468
- RIPK2 physically interacts with TRAF6 (physical interaction). anti tag coimmunoprecipitation, kidney cell line, PMID 15691841; anti tag coimmunoprecipitation, kidney cell line, PMID 16824733
- RUSC1 interacts with TRAF6 (physical association). anti tag coimmunoprecipitation, epithelial cell, embryonic kidney cell line, PMID 19365808; affinity chromatography technology, PMID 19365808
- SIGIRR physically interacts with TRAF6 (physical interaction). coimmunoprecipitation, kidney cell line, PMID 12925853; coimmunoprecipitation, kidney cell line, PMID 15866876
- SQSTM1 interacts with TRAF6 (physical association). anti tag coimmunoprecipitation, PMID 16874300; anti bait coimmunoprecipitation, PMID 16874300; affinity chromatography technology, PMID 10747026; affinity chromatography technology, PMID 19201866; affinity chromatography technology, PMID 15340068; affinity chromatography technology, PMID 15870274; affinity chromatography technology, PMID 16874300; affinity chromatography technology, PMID 23017601; affinity chromatography technology, PMID 23911927; affinity chromatography technology, PMID 20974803; anti tag coimmunoprecipitation, PMID 17389358
- TAB1 physically interacts with TRAF6 (physical interaction). coimmunoprecipitation, kidney cell line, PMID 10882101
- TAX1BP1 physically interacts with TRAF6 (physical interaction). two hybrid, PMID 10920205; coimmunoprecipitation, kidney cell line, PMID 10920205; anti tag coimmunoprecipitation, kidney cell line, PMID 10920205; anti tag coimmunoprecipitation, kidney cell line, PMID 17703191; two hybrid, PMID 21988832
- TBC1D27 physically interacts with TRAF6 (physical interaction). anti tag coimmunoprecipitation, kidney cell line, PMID 10880535; two hybrid, PMID 10880535
- TICAM1 interacts with TRAF6 (physical association). two hybrid, PMID 19795416; anti tag coimmunoprecipitation, epithelial cell, embryonic kidney cell line, PMID 20047764; affinity chromatography technology, PMID 20047764; affinity chromatography technology, PMID 15474016; affinity chromatography technology, PMID 14530355; affinity chromatography technology, PMID 14982987
- TICAM1 physically interacts with TRAF6 (physical interaction). anti tag coimmunoprecipitation, kidney cell line, PMID 14530355; two hybrid, PMID 14530355; anti tag coimmunoprecipitation, kidney cell line, PMID 14982987; anti tag coimmunoprecipitation, kidney cell line, PMID 14739303; anti tag coimmunoprecipitation, kidney cell line, PMID 16281057; two hybrid, PMID 20047764; two hybrid, PMID 19795416; coimmunoprecipitation, PMID 15474016
- TIFA interacts with TRAF6 (physical association). affinity chromatography technology, PMID 12566447; anti tag coimmunoprecipitation, T cell, T-lymphocyte cell line, PMID 26068852
- TIRAP interacts with TRAF6 (physical association). anti bait coimmunoprecipitation, monocyte, peripheral blood, PMID 19592497; anti tag coimmunoprecipitation, epithelial cell, embryonic kidney cell line, PMID 21873236; affinity chromatography technology, PMID 15247281; affinity chromatography technology, PMID 19592497; affinity chromatography technology, PMID 24084649
- TMED7 physically interacts with TRAF6 (physical interaction). anti tag coimmunoprecipitation, kidney cell line, PMID 12721283
- TNFAIP3 interacts with TRAF6 (physical association). anti tag coimmunoprecipitation, kidney cell line, PMID 17703191; anti tag coimmunoprecipitation, kidney cell line, PMID 18239685; affinity chromatography technology, PMID 9928991; affinity chromatography technology, PMID 11463333; affinity chromatography technology, PMID 18164316; affinity chromatography technology, PMID 21220427; affinity chromatography technology, PMID 23018911
- TOLLIP interacts with TRAF6 (physical association). anti tag coimmunoprecipitation, epithelial cell, embryonic kidney cell line, PMID 19716405; affinity chromatography technology, PMID 19716405
- TRAF2 interacts with TRAF6 (physical association). anti tag coimmunoprecipitation, epithelial cell, ovary, PMID 9718306; affinity chromatography technology, PMID 21903422; affinity chromatography technology, PMID 16260598; two hybrid, PMID 21516116
- TRAF3 interacts with TRAF6 (physical association). anti tag coimmunoprecipitation, epithelial cell, ovary, PMID 9718306
- TRAF6 interacts with BIRC2 (physical association). coimmunoprecipitation, epithelial cell, embryonic kidney cell line, PMID 20097753; affinity chromatography technology, PMID 20932475; affinity chromatography technology, PMID 20097753
- TRAF6 interacts with BIRC3 (physical association). coimmunoprecipitation, epithelial cell, embryonic kidney cell line, PMID 20097753; affinity chromatography technology, PMID 20097753; affinity chromatography technology, PMID 23524849; affinity chromatography technology, PMID 24464131
- TRAF6 interacts with CAMLG (physical association). anti bait coimmunoprecipitation, B cell, B-lymphoma cell line, PMID 20676093
- TRAF6 interacts with CD40 (physical association). coimmunoprecipitation, blood vessel endothelial cell, saphenous vein, PMID 17332487; pull down, epithelial cell, ovary, PMID 9718306; pull down, B cell, B-lymphoma cell line, PMID 20676093; affinity chromatography technology, PMID 9718306; affinity chromatography technology, PMID 16260598; affinity chromatography technology, PMID 20449947; affinity chromatography technology, PMID 21041727; affinity chromatography technology, PMID 12637493; affinity chromatography technology, PMID 12220533; affinity chromatography technology, PMID 20676093
- TRAF6 interacts with EGR1 (physical association). chromatin immunoprecipitation assay, prostate cancer cell line, PMID 19032775
- TRAF6 interacts with HDAC1 (physical association). anti bait coimmunoprecipitation, B cell, B-cell lymphoma cell, PMID 18093978
- TRAF6 interacts with IFIT3 (physical association). anti tag coimmunoprecipitation, epithelial cell, embryonic kidney cell line, PMID 21813773
- TRAF6 interacts with IL17RD (physical association). anti tag coimmunoprecipitation, epithelial cell, embryonic kidney cell line, PMID 19079364
- TRAF6 interacts with INPP5D (physical association). coimmunoprecipitation, epithelial cell, embryonic kidney cell line, PMID 24817116
- TRAF6 interacts with IRAK1 (physical association). anti tag coimmunoprecipitation, epithelial cell, embryonic kidney cell line, PMID 19716405; anti bait coimmunoprecipitation, neutrophil, blood, PMID 16951367; anti bait coimmunoprecipitation, monocyte, peripheral blood, PMID 21220427; anti tag coimmunoprecipitation, epithelial cell, embryonic kidney cell line, PMID 22033459; affinity chromatography technology, PMID 8837778; affinity chromatography technology, PMID 10920205; affinity chromatography technology, PMID 12566447; affinity chromatography technology, PMID 11960013; affinity chromatography technology, PMID 9374458; affinity chromatography technology, PMID 11287640; affinity chromatography technology, PMID 18234474; affinity chromatography technology, PMID 20043910; affinity chromatography technology, PMID 21220427; affinity chromatography technology, PMID 22033459; affinity chromatography technology, PMID 10383454; affinity chromatography technology, PMID 11518704; affinity chromatography technology, PMID 17785851; affinity chromatography technology, PMID 11397809; affinity chromatography technology, PMID 12242293; affinity chromatography technology, PMID 16951688; affinity chromatography technology, PMID 12496252; affinity chromatography technology, PMID 18056395; affinity chromatography technology, PMID 16024789; affinity chromatography technology, PMID 19166926; affinity chromatography technology, PMID 14625308; affinity chromatography technology, PMID 19716405; affinity chromatography technology, PMID 17197697; affinity chromatography technology, PMID 23244239; affinity chromatography technology, PMID 23381138; affinity chromatography technology, PMID 24434549; affinity chromatography technology, PMID 24735611
- TRAF6 interacts with IRF7 (physical association). anti tag coimmunoprecipitation, kidney cell line, PMID 18710948; affinity chromatography technology, PMID 15361868; anti bait coimmunoprecipitation, monocyte, peripheral blood, PMID 21743479; affinity chromatography technology, PMID 21183682; affinity chromatography technology, PMID 22095711; affinity chromatography technology, PMID 18710948
- TRAF6 interacts with IRF7 (physical association; IRF7 dna). anti tag coimmunoprecipitation, kidney cell line, PMID 18710948; affinity chromatography technology, PMID 15361868; anti bait coimmunoprecipitation, monocyte, peripheral blood, PMID 21743479; affinity chromatography technology, PMID 21183682; affinity chromatography technology, PMID 22095711; affinity chromatography technology, PMID 18710948
- TRAF6 interacts with Irf7 (physical association). anti tag coimmunoprecipitation, kidney cell line, PMID 19479062; anti tag coimmunoprecipitation, epithelial cell, embryonic kidney cell line, PMID 19812269
- TRAF6 interacts with JMJD6 (physical association). anti bait coimmunoprecipitation, epithelial cell, hepatoma cell line, PMID 26221041
- TRAF6 interacts with KRT8 (physical association). anti bait coimmunoprecipitation, epithelial cell, colorectal adenocarcinoma cell line, PMID 27586056
- TRAF6 interacts with MAP3K7 (physical association). coimmunoprecipitation, epithelial cell, cervical cancer cell line, PMID 19232515; affinity chromatography technology, PMID 16543409; anti tag coimmunoprecipitation, PMID 19820695; affinity chromatography technology, PMID 14633987; affinity chromatography technology, PMID 10921914; affinity chromatography technology, PMID 10882101; affinity chromatography technology, PMID 19112497; affinity chromatography technology, PMID 10094049; affinity chromatography technology, PMID 11259596; affinity chromatography technology, PMID 18758450; affinity chromatography technology, PMID 12242293; affinity chromatography technology, PMID 19843958; affinity chromatography technology, PMID 22851693; affinity chromatography technology, PMID 12496252; affinity chromatography technology, PMID 19232515; affinity chromatography technology, PMID 12609980; affinity chromatography technology, PMID 16517750; affinity chromatography technology, PMID 22643835; affinity chromatography technology, PMID 24434549; affinity chromatography technology, PMID 22924441
- TRAF6 interacts with MIR146B (transcriptional regulation; MIR146B rna). enzymatic study, embryonic kidney cell line, PMID 16885212
- TRAF6 interacts with MSR1 (physical association). anti tag coimmunoprecipitation, epithelial cell, embryonic kidney cell line, PMID 21460221; affinity chromatography technology, PMID 21460221; pull down, dendritic cell, peripheral blood, PMID 21460221; anti bait coimmunoprecipitation, dendritic cell, bone marrow, PMID 21460221
- TRAF6 interacts with MYB (physical association). anti bait coimmunoprecipitation, B cell, B-cell lymphoma cell, PMID 18093978; affinity chromatography technology, PMID 18093978
- TRAF6 interacts with MYB (physical association). chromatin immunoprecipitation assays, B cell, B-cell lymphoma cell, PMID 18093978
- TRAF6 interacts with Msr1 (physical association). pull down, monocyte, peripheral blood, PMID 21460221
- TRAF6 interacts with NLRX1 (physical association). anti tag coimmunoprecipitation, epithelial cell, embryonic kidney cell line, PMID 21703539; affinity chromatography technology, PMID 21703539
- TRAF6 interacts with PRMT1 (physical association). anti bait coimmunoprecipitation, epithelial cell, hepatoma cell line, PMID 26221041
- TRAF6 interacts with PSEN1 (physical association). anti tag coimmunoprecipitation, epithelial cell, embryonic kidney cell line, PMID 18996842; coimmunoprecipitation, epithelial cell, embryonic kidney cell line, PMID 18996842; affinity chromatography technology, PMID 19012753; affinity chromatography technology, PMID 18996842; affinity chromatography technology, PMID 23707529; affinity chromatography technology, PMID 24399296
- TRAF6 interacts with PSMD13 (physical association). tandem affinity purification, PMID 14743216; anti tag coimmunoprecipitation, embryonic kidney cell line, PMID 14743216; affinity chromatography technology, PMID 14743216
- TRAF6 interacts with RCAN1 (physical association). anti tag coimmunoprecipitation, epithelial cell, embryonic kidney cell line, PMID 19716405; affinity chromatography technology, PMID 19716405
- TRAF6 interacts with Rsad2 (physical association). anti tag coimmunoprecipitation, epithelial cell, embryonic kidney cell line, PMID 21435586; affinity chromatography technology, PMID 21435586
- TRAF6 interacts with SASH1 (physical association). anti bait coimmunoprecipitation, epithelial cell, embryonic kidney cell line, PMID 23776175; coimmunoprecipitation, epithelial cell, embryonic kidney cell line, PMID 23776175
- TRAF6 interacts with SUMO1 (physical association). anti bait coimmunoprecipitation, B cell, B-cell lymphoma cell, PMID 18093978; affinity chromatography technology, PMID 18093978; affinity chromatography technology, PMID 23264041
- TRAF6 interacts with TANK (physical association). anti tag coimmunoprecipitation, kidney cell line, PMID 19479062
- TRAF6 interacts with TAX1BP1 (physical association). anti tag coimmunoprecipitation, kidney cell line, PMID 18239685; anti tag coimmunoprecipitation, kidney cell line, PMID 18246070; anti tag coimmunoprecipitation, PMID 17703191; affinity chromatography technology, PMID 10920205
- TRAF6 interacts with TBK1 (physical association). anti tag coimmunoprecipitation, kidney cell line, PMID 19479062
- TRAF6 interacts with TICAM2 (physical association). coimmunoprecipitation, epithelial cell, embryonic kidney cell line, PMID 24812060
- TRAF6 interacts with TNFRSF13B (physical association). pull down, B cell, B-lymphoma cell line, PMID 20676093; affinity chromatography technology, PMID 10880535; affinity chromatography technology, PMID 20676093
- TRAF6 interacts with TNFRSF17 (physical association). pull down, B cell, B-lymphoma cell line, PMID 20676093; affinity chromatography technology, PMID 20676093
- TRAF6 interacts with TRAF1 (physical association). anti tag coimmunoprecipitation, epithelial cell, ovary, PMID 9718306; two hybrid, PMID 21516116
- TRAF6 interacts with TRAF5 (physical association). anti tag coimmunoprecipitation, epithelial cell, ovary, PMID 9718306; two hybrid, PMID 21516116
- TRAF6 interacts with Tgfbr2 (physical association). anti tag coimmunoprecipitation, kidney cell line, PMID 18922473
- TRAF6 interacts with Usp4 (physical association). anti tag coimmunoprecipitation, epithelial cell, embryonic kidney cell line, PMID 22262844
- TRAF6 interacts with WDR34 (physical association). coimmunoprecipitation, epithelial cell, kidney cell line, PMID 19521662; anti tag coimmunoprecipitation, epithelial cell, kidney cell line, PMID 19521662; two hybrid, PMID 19521662; affinity chromatography technology, PMID 19521662
- TRAF6 physically interacts with ARRB1 (physical interaction). coimmunoprecipitation, kidney cell line, PMID 16378096
- TRAF6 physically interacts with BCL10 (physical interaction). coimmunoprecipitation, kidney cell line, PMID 16920630
- TRAF6 physically interacts with CASP8 (physical interaction). coimmunoprecipitation, kidney cell line, PMID 16920630; gst pull down, PMID 16920630; fluorescent resonance energy transfer, epithelial cell, cervical cancer cell line, PMID 16436380
- TRAF6 physically interacts with CBL (physical interaction). coimmunoprecipitation, dendritic cell, bone marrow, PMID 11406619
- TRAF6 physically interacts with CD40 (physical interaction). anti tag coimmunoprecipitation, kidney cell line, PMID 10748240; gst pull down, PMID 9990007; gst pull down, PMID 16260598; coimmunoprecipitation, epithelial cell, mammary gland, PMID 12637493; pull down, PMID 9384571; pull down, PMID 9990007; fluorescent resonance energy transfer, PMID 20449947
- TRAF6 physically interacts with CYLD (physical interaction). coimmunoprecipitation, kidney cell line, PMID 18382763; anti tag coimmunoprecipitation, kidney cell line, PMID 18382763; enzymatic study, PMID 12917691; enzymatic study, PMID 20622874
- TRAF6 physically interacts with EDA2R (physical interaction). gst pull down, PMID 12060722; anti tag coimmunoprecipitation, kidney cell line, PMID 12270937
- TRAF6 physically interacts with IRAK1 (physical interaction). anti tag coimmunoprecipitation, kidney cell line, PMID 10383454; anti tag coimmunoprecipitation, kidney cell line, PMID 11960013; anti tag coimmunoprecipitation, fibroblast, osteosarcoma cell line, PMID 16024789; anti tag coimmunoprecipitation, kidney cell line, PMID 15894263; coimmunoprecipitation, kidney cell line, PMID 10920205; coimmunoprecipitation, kidney cell line, PMID 11259596; two hybrid, PMID 11259596; anti tag coimmunoprecipitation, kidney cell line, PMID 9374458; anti tag coimmunoprecipitation, kidney cell line, PMID 8837778; coimmunoprecipitation, endothelial cell, microvascular endothelial cell, PMID 17785432; pull down, PMID 22447928; coimmunoprecipitation, PMID 15894263
- TRAF6 physically interacts with IRAK3 (physical interaction). anti tag coimmunoprecipitation, kidney cell line, PMID 10383454; coimmunoprecipitation, PMID 10383454
- TRAF6 physically interacts with IRF7 (physical interaction). anti tag coimmunoprecipitation, kidney cell line, PMID 15361868; coimmunoprecipitation, PMID 15361868; enzymatic study, PMID 18710948
- TRAF6 physically interacts with IRF8 (physical interaction). anti tag coimmunoprecipitation, kidney cell line, PMID 16484229
- TRAF6 physically interacts with Il17ra (physical interaction). anti tag coimmunoprecipitation, kidney cell line, PMID 17035243
- TRAF6 physically interacts with Limd1 (physical interaction). anti tag coimmunoprecipitation, kidney cell line, PMID 17092936
- TRAF6 physically interacts with MAP3K14 (physical interaction). anti tag coimmunoprecipitation, kidney cell line, PMID 10921914; coimmunoprecipitation, PMID 9275204
- TRAF6 physically interacts with MAP3K5 (physical interaction). anti tag coimmunoprecipitation, kidney cell line, PMID 10921914; anti tag coimmunoprecipitation, kidney cell line, PMID 10523862
- TRAF6 physically interacts with MAP3K7 (physical interaction). anti tag coimmunoprecipitation, kidney cell line, PMID 10882101; coimmunoprecipitation, kidney cell line, PMID 10882101; coimmunoprecipitation, kidney cell line, PMID 11259596; anti tag coimmunoprecipitation, kidney cell line, PMID 14633987; anti tag coimmunoprecipitation, kidney cell line, PMID 10921914; coimmunoprecipitation, epithelial cell, gastric cancer cell line, PMID 16517750; coimmunoprecipitation, kidney cell line, PMID 11809792; coimmunoprecipitation, kidney cell line, PMID 12609980; enzymatic study, PMID 19675569; two hybrid, PMID 19521662
- TRAF6 physically interacts with MAVS (physical interaction). two hybrid, PMID 16153868; anti tag coimmunoprecipitation, kidney cell line, PMID 16153868; anti tag coimmunoprecipitation, kidney cell line, PMID 18207245; pull down, PMID 26385923
- TRAF6 physically interacts with PELI1 (physical interaction). anti tag coimmunoprecipitation, kidney cell line, PMID 12804775; anti tag coimmunoprecipitation, PMID 16951688; anti tag coimmunoprecipitation, kidney cell line, PMID 12496252
- TRAF6 physically interacts with SOCS3 (physical interaction). anti tag coimmunoprecipitation, kidney cell line, PMID 16543409
- TRAF6 physically interacts with SPOP (physical interaction). gst pull down, PMID 11279055; pull down, PMID 11279055
- TRAF6 physically interacts with SQSTM1 (physical interaction). anti tag coimmunoprecipitation, kidney cell line, PMID 15870274; anti tag coimmunoprecipitation, liver cancer cell, PMID 10747026; anti tag coimmunoprecipitation, kidney cell line, PMID 18382763
- TRAF6 physically interacts with SRC (physical interaction). coimmunoprecipitation, fibroblast, nasal polyp, PMID 11418661; anti tag coimmunoprecipitation, kidney cell line, PMID 10635328; pull down, PMID 22447928
- TRAF6 physically interacts with STRADB (physical interaction). anti tag coimmunoprecipitation, kidney cell line, PMID 12048196; coimmunoprecipitation, kidney cell line, PMID 12048196
- TRAF6 physically interacts with SYK (physical interaction). coimmunoprecipitation, fibroblast, nasal polyp, PMID 11418661
- TRAF6 physically interacts with TAB2 (physical interaction). anti tag coimmunoprecipitation, kidney cell line, PMID 15327770; anti tag coimmunoprecipitation, kidney cell line, PMID 14633987; coimmunoprecipitation, kidney cell line, PMID 10882101; anti tag coimmunoprecipitation, kidney cell line, PMID 10882101; two hybrid, PMID 11259596; coimmunoprecipitation, kidney cell line, PMID 11259596; coimmunoprecipitation, kidney cell line, PMID 11809792; coimmunoprecipitation, kidney cell line, PMID 12609980; coimmunoprecipitation, kidney cell line, PMID 18180283; anti tag coimmunoprecipitation, kidney cell line, PMID 18299187; two hybrid, PMID 21988832
- TRAF6 physically interacts with TAB3 (physical interaction). affinity chromatography technology, PMID 15327770; anti tag coimmunoprecipitation, kidney cell line, PMID 14633987; coimmunoprecipitation, kidney cell line, PMID 14633987; pull down, PMID 15327770
- TRAF6 physically interacts with TDP2 (physical interaction). anti tag coimmunoprecipitation, kidney cell line, PMID 10764746
- TRAF6 physically interacts with TIRAP (physical interaction). anti tag coimmunoprecipitation, kidney cell line, PMID 15247281
- TRAF6 physically interacts with TLR3 (physical interaction). anti tag coimmunoprecipitation, kidney cell line, PMID 12609980; anti tag coimmunoprecipitation, kidney cell line, PMID 16115877
- TRAF6 physically interacts with TNFAIP3 (physical interaction). anti tag coimmunoprecipitation, kidney cell line, PMID 9928991; enzymatic study, PMID 20622874; two hybrid, PMID 23105109
- TRAF6 physically interacts with TNFRSF11A (physical interaction). anti tag coimmunoprecipitation, kidney cell line, PMID 9685412; anti tag coimmunoprecipitation, kidney cell line, PMID 10025951; gst pull down, PMID 10025951; coimmunoprecipitation, dendritic cell, PMID 11406619; anti tag coimmunoprecipitation, kidney cell line, PMID 11809792; unspecified method, PMID 9685412; pull down, PMID 10075662; pull down, PMID 9685412; pull down, PMID 9852070; pull down, PMID 10025951
- TRAF6 physically interacts with TRAF4 (physical interaction). anti tag coimmunoprecipitation, kidney cell line, PMID 16052631; fluorescent resonance energy transfer, kidney cell line, PMID 16052631
- TRAF6 physically interacts with TRAF6 (physical interaction). two hybrid, PMID 8837778; anti tag coimmunoprecipitation, kidney cell line, PMID 16079148; fluorescent resonance energy transfer, epithelial cell, cervical cancer cell line, PMID 15383523; anti tag coimmunoprecipitation, epithelial cell, ovary, PMID 9718306; enzymatic study, PMID 18617513; fluorescent resonance energy transfer, PMID 19465916; enzymatic study, PMID 19675569; cosedimentation through density gradient, PMID 15125833; two hybrid, PMID 22493164; two hybrid, PMID 21988832; enzymatic study, PMID 24586659
- TRAF6 physically interacts with TRIM37 (physical interaction). gst pull down, PMID 11279055; pull down, PMID 11279055
- TRAF6 physically interacts with UBE2N (physical interaction). two hybrid, PMID 15147900; two hybrid, PMID 19549727; pull down, PMID 11057907; two hybrid, PMID 19465916; two hybrid, PMID 21113135; surface plasmon resonance, PMID 19465916; pull down, PMID 15327770; enzymatic study, PMID 17709375; pull down, PMID 18617513; pull down, PMID 23885119; pull down, PMID 18710948
- TRAF6 physically interacts with USP7 (physical interaction). gst pull down, PMID 11279055; pull down, PMID 11279055; enzymatic study, PMID 20622874
- TRAF6 physically interacts with XIAP (physical interaction). anti tag coimmunoprecipitation, kidney cell line, PMID 12048196; two hybrid, PMID 22493164
- TRAF6 physically interacts with ZMYND11 (physical interaction). two hybrid, PMID 16382137; coimmunoprecipitation, kidney cell line, PMID 16382137
- TRIP6 physically interacts with TRAF6 (physical interaction). flag tag coimmunoprecipitation, kidney cell line, PMID 15657077
- USP4 interacts with TRAF6 (physical association). affinity chromatography technology, PMID 22029577; anti bait coimmunoprecipitation, epithelial cell, embryonic kidney cell line, PMID 22262844
- USP7 interacts with TRAF6 (physical association). tandem affinity purification, epithelial cell, kidney cell line, PMID 18952891; coimmunoprecipitation, monocyte, peripheral blood, PMID 18952891; affinity chromatography technology, PMID 18952891
- Ubiquitination reaction involving TRAF6 and SQSTM1 (ubiquitination; SQSTM1 as enzyme, TRAF6 as enzyme target). ubiquitination reaction, kidney cell line, PMID 16079148
- Ubiquitination reaction involving TRAF6 and TRAF3IP2 (ubiquitination reaction; TRAF3IP2 as enzyme, TRAF6 as enzyme target). enzymatic study, PMID 19825828
- WDR5 interacts with TRAF6 (physical association). coimmunoprecipitation, epithelial cell, embryonic kidney cell line, PMID 20080758; affinity chromatography technology, PMID 20080758; anti bait coimmunoprecipitation, PMID 20080758